SynGO synapse annotation of Slc6a5
Organism: Mus musculus
Type: Gene Ontology causal activity model
Rationale: Figure 2A: Paired recordings between synaptically connected cartwheel cells in the presence of GABA receptor antagonists SR95531 allow detecting glycinergic neurotransmission specifically, measuring IPSC. Glycinergic neurotransmission is acutely reduced when presynaptic surface glycine reuptake by GLYT2 is inhibited pharmacologically (ORG25543). IPSC amplitudes ran down soon after drug application (Fig. 2A), declining to 59 ± 11% of baseline within 10-11 min and 3 ± 1% of baseline within 30 min of drug application. Figure 2E: adding exogenous glycine to the whole-cell internal solution in the presynaptic cell occluded the rundown caused by GlyT2 block, showing that the ORG25543 effect was specifically due to loss of glycine availability in the presynaptic terminal. These results show that GLYT2 constitutively supplies glycine for refilling recycling vesicles.. Experimental description: "Wild-type mice of either sex (C57BL/6 or CBA) postnatal 15-24 d were used for the majority of the experiments."

Annotated activities:
1. activity of Slc6a5 [patch-clamp recording, pharmacological assay: PMID 23486948]
   part of: neurotransmitter reuptake (occurs in glycinergic synapse (part of brainstem)) [PMID 23486948]

Gene products: Slc6a5